Pes1 (MGI:MGI:1890613)
GO-CAM causal activity model. Organism: Mus musculus.

Annotated activities:
- Pes1 acts causally upstream of or within protein localization to organelle [mutant phenotype: PMID 15225545]
- Pes1 acts causally upstream of or within rRNA processing [mutant phenotype: PMID 15225545]
- Pes1 acts causally upstream of or within nucleolus organization [mutant phenotype: PMID 12237316]
- Pes1 acts causally upstream of or within cell population proliferation (acts on population of fibroblast) [sequence orthology: GO_REF:0000008]
- Pes1 acts causally upstream of or within maturation of LSU-rRNA from tricistronic rRNA transcript (SSU-rRNA, 5.8S rRNA, LSU-rRNA) [mutant phenotype: PMID 25190460]
- Pes1 acts causally upstream of or within ribosome biogenesis [mutant phenotype: PMID 12237316]
- Pes1 has protein binding; input Bop1 [physical interaction: PMID 15225545]
- Pes1 has protein binding; input Map1b [physical interaction: PMID 17308336]
Other statements:
- Pes1 (located in condensed chromosome) [direct assay: PMID 12237316]
- Pes1 (located in nucleolus) [direct assay: PMID 12237316]
- Pes1 (located in nucleus) [direct assay: PMID 11112348]
- Pes1 (part of PeBoW complex) [direct assay: PMID 16738141]